Magnetite Nanoparticles (part 1 of 6)
Mus musculus, Comparative Toxicogenomics Database, MeSH D058185

Magnetite Nanoparticles results in increased expression of mRNA:
- Adgre1, Arid3a, B3galnt1, Cd83, Cdk11b, Clec7a, Egr2, Fos, Gpr183, Hmgb2, Hmox1, Id1, Id3, Nedd9, Nt5c2, Nvl, Per2, Rcan1, Skil, Slamf8, Srf, Tbxas1, Tgfbi, Tlr2, Zc3h13, Zfp36 (PMID 24525745)
- Ccl17, Ccl3, Cxcl1, Cxcl2, Cxcl3, Cxcl5 (PMID 25266609)
- Il6, Nos2, Tnf (PMID 22609093)
- Lcn2 (PMID 23086747)

Magnetite Nanoparticles results in decreased expression of mRNA:
- Actb, Alcam, Ankrd12, Ccdc88a, Cdkn2a, Cep83, Chmp4b, Ctsk, Ddit3, Ddit4, Ddx25, Erich5, Gsk3b, Kif3a, Lilrb4b, Ly6a, Nckap5l, Nupr1, Prf1, Rad50, Rilpl1, Rnu6, Serpinb1a, Slc6a9, Taf15, Trib3, Zbtb2 (PMID 24525745)
- Tfrc (PMID 23086747)

Magnetite Nanoparticles results in increased secretion of protein:
- Il1b, Il6, Tnf (PMID 24525745)

Magnetite Nanoparticles affects the expression of mRNA:
- Ccl9 (PMID 25266609)

Magnetite Nanoparticles results in decreased expression of protein:
- Scarb1 (PMID 29738787)

Interactions in context:
- [Succimer co-treated with Magnetite Nanoparticles] results in decreased expression of AASDHPPT mRNA (PMID 26378955)
- [Succimer co-treated with Magnetite Nanoparticles] results in decreased expression of ABCE1 mRNA (PMID 26378955)
- [Succimer binds to Magnetite Nanoparticles] which results in increased expression of ABTB2 mRNA (PMID 21641980)
- [Succimer binds to Magnetite Nanoparticles] which results in decreased expression of ACAA1A mRNA (PMID 21641980)
- [Succimer co-treated with Magnetite Nanoparticles] results in decreased expression of ACAA1A mRNA (PMID 26378955)
- [Succimer binds to Magnetite Nanoparticles] which results in increased expression of ACAP1 mRNA (PMID 21641980)
- [Succimer binds to Magnetite Nanoparticles] which results in increased expression of ACOD1 mRNA (PMID 21641980)
- [Succimer binds to Magnetite Nanoparticles] which results in increased expression of ACP5 mRNA (PMID 21641980)
- [Succimer co-treated with Magnetite Nanoparticles] results in increased expression of ACP5 mRNA (PMID 26378955)
- [Succimer binds to Magnetite Nanoparticles] which results in increased expression of ACSL4 mRNA (PMID 21641980)
- [Succimer binds to Magnetite Nanoparticles] which results in increased expression of ACY1 mRNA (PMID 21641980)
- [Succimer co-treated with Magnetite Nanoparticles] results in increased expression of ACY1 mRNA (PMID 26378955)
- [Succimer co-treated with Magnetite Nanoparticles] results in decreased expression of ACY3 mRNA (PMID 26378955)
- [Succimer co-treated with Magnetite Nanoparticles] results in increased expression of ADAM8 mRNA (PMID 26378955)
- [Succimer co-treated with Magnetite Nanoparticles] results in increased expression of ADAMTS1 mRNA (PMID 26378955)
- [Succimer co-treated with Magnetite Nanoparticles] results in decreased expression of ADAMTS10 mRNA (PMID 26378955)
- [Succimer co-treated with Magnetite Nanoparticles] results in decreased expression of ADAT1 mRNA (PMID 26378955)
- [Succimer binds to Magnetite Nanoparticles] which results in decreased expression of ADD3 mRNA (PMID 21641980)
- [Succimer binds to Magnetite Nanoparticles] which results in increased expression of ADM mRNA (PMID 21641980)
- [Succimer binds to Magnetite Nanoparticles] which results in increased expression of ADORA2B mRNA (PMID 21641980)
- [Succimer binds to Magnetite Nanoparticles] which results in decreased expression of AEBP2 mRNA (PMID 21641980)
- [Succimer co-treated with Magnetite Nanoparticles] results in decreased expression of AEBP2 mRNA (PMID 26378955)
- [Succimer binds to Magnetite Nanoparticles] which results in increased expression of AFP mRNA (PMID 21641980)
- [Succimer co-treated with Magnetite Nanoparticles] results in increased expression of AFP mRNA (PMID 26378955)
- [Succimer binds to Magnetite Nanoparticles] which results in decreased expression of AGAP1 mRNA (PMID 21641980)
- [Succimer co-treated with Magnetite Nanoparticles] results in decreased expression of AGAP1 mRNA (PMID 26378955)
- [Succimer binds to Magnetite Nanoparticles] which results in decreased expression of AGFG2 mRNA (PMID 21641980)
- [Succimer co-treated with Magnetite Nanoparticles] results in decreased expression of AGFG2 mRNA (PMID 26378955)
- [Polyethyleneimine co-treated with Magnetite Nanoparticles] results in increased expression of AGMO mRNA (PMID 26378955)
- [Succimer binds to Magnetite Nanoparticles] which results in decreased expression of AGMO mRNA (PMID 21641980)
- [Succimer co-treated with Magnetite Nanoparticles] results in decreased expression of AGMO mRNA (PMID 26378955)
- [Succimer binds to Magnetite Nanoparticles] which results in decreased expression of AHNAK mRNA (PMID 21641980)
- [Succimer binds to Magnetite Nanoparticles] which results in increased expression of AHNAK2 mRNA (PMID 21641980)
- [Succimer co-treated with Magnetite Nanoparticles] results in increased expression of AIF1L mRNA (PMID 26378955)
- [Succimer binds to Magnetite Nanoparticles] which results in decreased expression of AIRN mRNA (PMID 21641980)
- [Succimer binds to Magnetite Nanoparticles] which results in decreased expression of AKAP9 mRNA (PMID 21641980)
- [Succimer binds to Magnetite Nanoparticles] which results in decreased expression of ALCAM mRNA (PMID 21641980)
- [Succimer binds to Magnetite Nanoparticles] which results in increased expression of ALDH1L1 mRNA (PMID 21641980)
- [Succimer binds to Magnetite Nanoparticles] which results in decreased expression of ALG6 mRNA (PMID 21641980)
- [Succimer co-treated with Magnetite Nanoparticles] results in decreased expression of ALKBH8 mRNA (PMID 26378955)
- [Succimer binds to Magnetite Nanoparticles] which results in increased expression of AMPD3 mRNA (PMID 21641980)
- [Succimer co-treated with Magnetite Nanoparticles] results in increased expression of AMPD3 mRNA (PMID 26378955)
- [Succimer binds to Magnetite Nanoparticles] which results in decreased expression of AMZ1 mRNA (PMID 21641980)
- [Succimer co-treated with Magnetite Nanoparticles] results in decreased expression of AMZ1 mRNA (PMID 26378955)
- [Succimer binds to Magnetite Nanoparticles] which results in decreased expression of ANAPC1 mRNA (PMID 21641980)
- [Succimer binds to Magnetite Nanoparticles] which results in decreased expression of ANGPT2 mRNA (PMID 21641980)
- [Succimer co-treated with Magnetite Nanoparticles] results in decreased expression of ANGPT2 mRNA (PMID 26378955)
- [Succimer binds to Magnetite Nanoparticles] which results in increased expression of ANGPTL2 mRNA (PMID 21641980)
- [Succimer co-treated with Magnetite Nanoparticles] results in increased expression of ANK3 mRNA (PMID 26378955)
- [Succimer binds to Magnetite Nanoparticles] which results in decreased expression of ANKRD12 mRNA (PMID 21641980)
- [Succimer binds to Magnetite Nanoparticles] which results in decreased expression of ANKRD26 mRNA (PMID 21641980)
- [Succimer binds to Magnetite Nanoparticles] which results in decreased expression of ANKRD37 mRNA (PMID 21641980)
- [Succimer binds to Magnetite Nanoparticles] which results in decreased expression of ANKRD44 mRNA (PMID 21641980)
- [Succimer co-treated with Magnetite Nanoparticles] results in increased expression of ANPEP mRNA (PMID 26378955)
- [Succimer binds to Magnetite Nanoparticles] which results in decreased expression of APOBEC1 mRNA (PMID 21641980)
- [Succimer co-treated with Magnetite Nanoparticles] results in decreased expression of APOBEC1 mRNA (PMID 26378955)
- [Succimer binds to Magnetite Nanoparticles] which results in increased expression of APOH mRNA (PMID 21641980)
- [Succimer binds to Magnetite Nanoparticles] which results in increased expression of APOL9A mRNA (PMID 21641980)
- [Succimer binds to Magnetite Nanoparticles] which results in increased expression of AQP11 mRNA (PMID 21641980)
- [Succimer co-treated with Magnetite Nanoparticles] results in increased expression of ARAP3 mRNA (PMID 26378955)
- [Succimer binds to Magnetite Nanoparticles] which results in decreased expression of ARF2 mRNA (PMID 21641980)
- [Succimer binds to Magnetite Nanoparticles] which results in decreased expression of ARFGEF3 mRNA (PMID 21641980)
- [Succimer binds to Magnetite Nanoparticles] which results in increased expression of ARG2 mRNA (PMID 21641980)
- [Succimer co-treated with Magnetite Nanoparticles] results in increased expression of ARG2 mRNA (PMID 26378955)
- [Succimer binds to Magnetite Nanoparticles] which results in decreased expression of ARHGAP18 mRNA (PMID 21641980)
- [Succimer binds to Magnetite Nanoparticles] which results in decreased expression of ARHGEF6 mRNA (PMID 21641980)
- [Succimer binds to Magnetite Nanoparticles] which results in decreased expression of ARPC2 mRNA (PMID 21641980)
- [Succimer binds to Magnetite Nanoparticles] which results in decreased expression of ARPP19 mRNA (PMID 21641980)
- [Succimer binds to Magnetite Nanoparticles] which results in increased expression of ARRDC4 mRNA (PMID 21641980)
- [Succimer co-treated with Magnetite Nanoparticles] results in decreased expression of ASH1L mRNA (PMID 26378955)
- [Succimer co-treated with Magnetite Nanoparticles] results in increased expression of ASPH mRNA (PMID 26378955)
- [Succimer binds to Magnetite Nanoparticles] which results in decreased expression of ATAD2 mRNA (PMID 21641980)
- [Succimer binds to Magnetite Nanoparticles] which results in decreased expression of ATAD5 mRNA (PMID 21641980)
- [Succimer co-treated with Magnetite Nanoparticles] results in decreased expression of ATF2 mRNA (PMID 26378955)
- [Succimer co-treated with Magnetite Nanoparticles] results in increased expression of ATP11C mRNA (PMID 26378955)
- [Succimer co-treated with Magnetite Nanoparticles] results in increased expression of ATP1B1 mRNA (PMID 26378955)
- [Succimer binds to Magnetite Nanoparticles] which results in increased expression of ATP2B1 mRNA (PMID 21641980)
- [Succimer binds to Magnetite Nanoparticles] which results in increased expression of ATP6V0D2 mRNA (PMID 21641980)
- [Succimer co-treated with Magnetite Nanoparticles] results in decreased expression of ATP7A mRNA (PMID 26378955)
- [Succimer binds to Magnetite Nanoparticles] which results in decreased expression of ATP8A1 mRNA (PMID 21641980)
- [Succimer co-treated with Magnetite Nanoparticles] results in decreased expression of ATP8A1 mRNA (PMID 26378955)
- [Succimer binds to Magnetite Nanoparticles] which results in decreased expression of ATRX mRNA (PMID 21641980)
- [Succimer co-treated with Magnetite Nanoparticles] affects the expression of ATRX mRNA (PMID 26378955)
- [Succimer binds to Magnetite Nanoparticles] which results in increased expression of ATXN1 mRNA (PMID 21641980)
- [Succimer binds to Magnetite Nanoparticles] which results in decreased expression of ATXN3 mRNA (PMID 21641980)
- [Succimer co-treated with Magnetite Nanoparticles] results in decreased expression of ATXN3 mRNA (PMID 26378955)
- [Succimer binds to Magnetite Nanoparticles] which results in increased expression of B3GALT4 mRNA (PMID 21641980)
- [Succimer binds to Magnetite Nanoparticles] which results in increased expression of B4GALT5 mRNA (PMID 21641980)
- [Succimer co-treated with Magnetite Nanoparticles] results in increased expression of B4GALT5 mRNA (PMID 26378955)
- [Succimer co-treated with Magnetite Nanoparticles] results in decreased expression of BAK1 mRNA (PMID 26378955)
- [Succimer binds to Magnetite Nanoparticles] which results in increased expression of BAMBI-PS1 mRNA (PMID 21641980)
- [Succimer co-treated with Magnetite Nanoparticles] results in decreased expression of BAZ1A mRNA (PMID 26378955)
- [Succimer co-treated with Magnetite Nanoparticles] results in decreased expression of BAZ2B mRNA (PMID 26378955)
- [Succimer co-treated with Magnetite Nanoparticles] results in decreased expression of BBOX1 mRNA (PMID 26378955)
- [Succimer binds to Magnetite Nanoparticles] which results in increased expression of BBS9 mRNA (PMID 21641980)
- [Succimer binds to Magnetite Nanoparticles] which results in increased expression of BCL2L1 mRNA (PMID 21641980)
- [Succimer co-treated with Magnetite Nanoparticles] results in increased expression of BCL2L1 mRNA (PMID 26378955)
- [Succimer binds to Magnetite Nanoparticles] which results in increased expression of BCL2L11 mRNA (PMID 21641980)
- [Succimer co-treated with Magnetite Nanoparticles] results in increased expression of BCL2L11 mRNA (PMID 26378955)
- [Succimer binds to Magnetite Nanoparticles] which results in increased expression of BCL6B mRNA (PMID 21641980)
- [Succimer co-treated with Magnetite Nanoparticles] results in increased expression of BCL6B mRNA (PMID 26378955)
- [Succimer binds to Magnetite Nanoparticles] which results in decreased expression of BCL7A mRNA (PMID 21641980)
- [Succimer binds to Magnetite Nanoparticles] which results in decreased expression of BCLAF1 mRNA (PMID 21641980)
- [Succimer co-treated with Magnetite Nanoparticles] results in decreased expression of BIRC3 mRNA (PMID 26378955)
- [Succimer binds to Magnetite Nanoparticles] which results in decreased expression of BLM mRNA (PMID 21641980)
- [Succimer binds to Magnetite Nanoparticles] which results in increased expression of BLVRB mRNA (PMID 21641980)
- [Succimer co-treated with Magnetite Nanoparticles] results in decreased expression of BPNT2 mRNA (PMID 26378955)
- [Succimer co-treated with Magnetite Nanoparticles] results in decreased expression of BRAF mRNA (PMID 26378955)
- [Succimer binds to Magnetite Nanoparticles] which results in decreased expression of BRCA1 mRNA (PMID 21641980)
- [Succimer co-treated with Magnetite Nanoparticles] results in decreased expression of BRCA1 mRNA (PMID 26378955)
- [Succimer binds to Magnetite Nanoparticles] which results in decreased expression of BRD8 mRNA (PMID 21641980)
- [Succimer binds to Magnetite Nanoparticles] which results in decreased expression of BRWD1 mRNA (PMID 21641980)
- [Succimer binds to Magnetite Nanoparticles] which results in decreased expression of BTG1 mRNA (PMID 21641980)
- [Succimer binds to Magnetite Nanoparticles] which results in increased expression of BTG2 mRNA (PMID 21641980)
- [Succimer binds to Magnetite Nanoparticles] which results in increased expression of BTG3 mRNA (PMID 21641980)
- [Succimer co-treated with Magnetite Nanoparticles] results in increased expression of C1GALT1 mRNA (PMID 26378955)
- [Succimer co-treated with Magnetite Nanoparticles] results in increased expression of C3 mRNA (PMID 26378955)
- [Succimer binds to Magnetite Nanoparticles] which results in increased expression of C78513 mRNA (PMID 21641980)
- [Succimer binds to Magnetite Nanoparticles] which results in decreased expression of C80258 mRNA (PMID 21641980)
- [Succimer co-treated with Magnetite Nanoparticles] results in increased expression of CACNA1B mRNA (PMID 26378955)
- [Succimer co-treated with Magnetite Nanoparticles] results in increased expression of CADPS mRNA (PMID 26378955)
- [Succimer binds to Magnetite Nanoparticles] which results in decreased expression of CAMK1D mRNA (PMID 21641980)
- [Succimer binds to Magnetite Nanoparticles] which results in increased expression of CAMK2D mRNA (PMID 21641980)
- [Succimer binds to Magnetite Nanoparticles] which results in decreased expression of CAND1 mRNA (PMID 21641980)
- [Succimer binds to Magnetite Nanoparticles] which results in decreased expression of CANX mRNA (PMID 21641980)
- [Succimer co-treated with Magnetite Nanoparticles] results in decreased expression of CANX mRNA (PMID 26378955)
- [Succimer binds to Magnetite Nanoparticles] which results in decreased expression of CAPN7 mRNA (PMID 21641980)
- [Succimer co-treated with Magnetite Nanoparticles] results in decreased expression of CAPN7 mRNA (PMID 26378955)
- [Succimer binds to Magnetite Nanoparticles] which results in increased expression of CAR13 mRNA (PMID 21641980)
- [Succimer co-treated with Magnetite Nanoparticles] results in increased expression of CAR13 mRNA (PMID 26378955)
- [Succimer binds to Magnetite Nanoparticles] which results in decreased expression of CASK mRNA (PMID 21641980)
- [Succimer co-treated with Magnetite Nanoparticles] results in increased expression of CASP12 mRNA (PMID 26378955)
- [Succimer co-treated with Magnetite Nanoparticles] results in increased expression of CASP4 mRNA (PMID 26378955)
- [Succimer binds to Magnetite Nanoparticles] which results in decreased expression of CASP8AP2 mRNA (PMID 21641980)
- [Succimer co-treated with Magnetite Nanoparticles] results in decreased expression of CASP8AP2 mRNA (PMID 26378955)
- [Succimer binds to Magnetite Nanoparticles] which results in decreased expression of CAST mRNA (PMID 21641980)
- [Succimer co-treated with Magnetite Nanoparticles] results in decreased expression of CAST mRNA (PMID 26378955)
- [Succimer co-treated with Magnetite Nanoparticles] results in increased expression of CBFA2T2 mRNA (PMID 26378955)
- [Succimer co-treated with Magnetite Nanoparticles] affects the expression of CBLB mRNA (PMID 26378955)
- [Succimer binds to Magnetite Nanoparticles] which results in decreased expression of CCDC117 mRNA (PMID 21641980)
- [Succimer binds to Magnetite Nanoparticles] which results in decreased expression of CCDC88A mRNA (PMID 21641980)
- [Succimer binds to Magnetite Nanoparticles] which results in increased expression of CCL2 mRNA (PMID 21641980)
- [Succimer co-treated with Magnetite Nanoparticles] results in increased expression of CCL2 mRNA (PMID 26378955)
- [Succimer binds to Magnetite Nanoparticles] which results in increased expression of CCL22 mRNA (PMID 21641980)
- [Succimer co-treated with Magnetite Nanoparticles] results in increased expression of CCL22 mRNA (PMID 26378955)
- [Succimer binds to Magnetite Nanoparticles] which results in increased expression of CCL3 mRNA (PMID 21641980)
- [Succimer co-treated with Magnetite Nanoparticles] results in increased expression of CCL3 mRNA (PMID 26378955)
- [Succimer binds to Magnetite Nanoparticles] which results in increased expression of CCL4 mRNA (PMID 21641980)
- [Succimer co-treated with Magnetite Nanoparticles] results in increased expression of CCL4 mRNA (PMID 26378955)
- [Succimer binds to Magnetite Nanoparticles] which results in increased expression of CCL5 mRNA (PMID 21641980)
- [Succimer co-treated with Magnetite Nanoparticles] results in increased expression of CCL5 mRNA (PMID 26378955)
- [Succimer binds to Magnetite Nanoparticles] which results in increased expression of CCL6 mRNA (PMID 21641980)
- [Succimer co-treated with Magnetite Nanoparticles] results in increased expression of CCL6 mRNA (PMID 26378955)
- [Succimer binds to Magnetite Nanoparticles] which results in increased expression of CCL7 mRNA (PMID 21641980)
- [Succimer co-treated with Magnetite Nanoparticles] results in increased expression of CCL7 mRNA (PMID 26378955)
- [Succimer co-treated with Magnetite Nanoparticles] results in increased expression of CCN1 mRNA (PMID 26378955)
- [Succimer binds to Magnetite Nanoparticles] which results in decreased expression of CCNG2 mRNA (PMID 21641980)
- [Succimer binds to Magnetite Nanoparticles] which results in decreased expression of CCNT2 mRNA (PMID 21641980)
- [Succimer binds to Magnetite Nanoparticles] which results in decreased expression of CCNY mRNA (PMID 21641980)
- [Succimer binds to Magnetite Nanoparticles] which results in increased expression of CCR1 mRNA (PMID 21641980)
- [Succimer binds to Magnetite Nanoparticles] which results in increased expression of CCRL2 mRNA (PMID 21641980)
- [Succimer binds to Magnetite Nanoparticles] which results in decreased expression of CD109 mRNA (PMID 21641980)
- [Succimer binds to Magnetite Nanoparticles] which results in decreased expression of CD200R4 mRNA (PMID 21641980)
- [Succimer binds to Magnetite Nanoparticles] which results in decreased expression of CD24A mRNA (PMID 21641980)
- [Succimer binds to Magnetite Nanoparticles] which results in increased expression of CD274 mRNA (PMID 21641980)
- [Succimer binds to Magnetite Nanoparticles] which results in decreased expression of CD276 mRNA (PMID 21641980)
- [Succimer binds to Magnetite Nanoparticles] which results in increased expression of CD40 mRNA (PMID 21641980)
- [Succimer co-treated with Magnetite Nanoparticles] results in increased expression of CD40 mRNA (PMID 26378955)
- [Succimer binds to Magnetite Nanoparticles] which results in increased expression of CD44 mRNA (PMID 21641980)
- [Succimer co-treated with Magnetite Nanoparticles] results in increased expression of CD44 mRNA (PMID 26378955)
- [Succimer binds to Magnetite Nanoparticles] which results in increased expression of CD5L mRNA (PMID 21641980)
- [Succimer co-treated with Magnetite Nanoparticles] results in decreased expression of CD74 mRNA (PMID 26378955)
- [Succimer binds to Magnetite Nanoparticles] which results in increased expression of CD80 mRNA (PMID 21641980)
- [Succimer binds to Magnetite Nanoparticles] which results in increased expression of CD83 mRNA (PMID 21641980)
- [Succimer binds to Magnetite Nanoparticles] which results in increased expression of CD93 mRNA (PMID 21641980)
- [Succimer binds to Magnetite Nanoparticles] which results in increased expression of CDA mRNA (PMID 21641980)
- [Succimer co-treated with Magnetite Nanoparticles] results in increased expression of CDA mRNA (PMID 26378955)
- [Succimer binds to Magnetite Nanoparticles] which results in decreased expression of CDADC1 mRNA (PMID 21641980)
- [Succimer co-treated with Magnetite Nanoparticles] results in decreased expression of CDADC1 mRNA (PMID 26378955)
- [Succimer binds to Magnetite Nanoparticles] which results in increased expression of CDC42EP2 mRNA (PMID 21641980)
- [Succimer binds to Magnetite Nanoparticles] which results in decreased expression of CDC6 mRNA (PMID 21641980)
- [Succimer binds to Magnetite Nanoparticles] which results in decreased expression of CDC7 mRNA (PMID 21641980)
- [Succimer co-treated with Magnetite Nanoparticles] results in decreased expression of CDC7 mRNA (PMID 26378955)
- [Succimer co-treated with Magnetite Nanoparticles] results in decreased expression of CDH10 mRNA (PMID 26378955)
- [Succimer binds to Magnetite Nanoparticles] which results in decreased expression of CDK12 mRNA (PMID 21641980)
- [Succimer binds to Magnetite Nanoparticles] which results in increased expression of CDKN1A mRNA (PMID 21641980)
- [Succimer co-treated with Magnetite Nanoparticles] results in increased expression of CDKN1A mRNA (PMID 26378955)
- [Succimer binds to Magnetite Nanoparticles] which results in increased expression of CDS2 mRNA (PMID 21641980)
- [Succimer binds to Magnetite Nanoparticles] which results in increased expression of CEBPD mRNA (PMID 21641980)
- [Succimer binds to Magnetite Nanoparticles] which results in decreased expression of CELF2 mRNA (PMID 21641980)
- [Succimer binds to Magnetite Nanoparticles] which results in decreased expression of CENPE mRNA (PMID 21641980)
- [Succimer binds to Magnetite Nanoparticles] which results in decreased expression of CEP170 mRNA (PMID 21641980)
- [Succimer binds to Magnetite Nanoparticles] which results in decreased expression of CERK mRNA (PMID 21641980)
- [Succimer binds to Magnetite Nanoparticles] which results in increased expression of CERS4 mRNA (PMID 21641980)
- [Succimer binds to Magnetite Nanoparticles] which results in increased expression of CFLAR mRNA (PMID 21641980)
- [Succimer co-treated with Magnetite Nanoparticles] results in decreased expression of CHD4 mRNA (PMID 26378955)
- [Succimer binds to Magnetite Nanoparticles] which results in decreased expression of CHD9 mRNA (PMID 21641980)
- [Succimer binds to Magnetite Nanoparticles] which results in decreased expression of CHEK1 mRNA (PMID 21641980)
- [Succimer binds to Magnetite Nanoparticles] which results in increased expression of CHIT1 mRNA (PMID 21641980)
- [Succimer binds to Magnetite Nanoparticles] which results in decreased expression of CHKA mRNA (PMID 21641980)
- [Succimer co-treated with Magnetite Nanoparticles] results in increased expression of CHN1 mRNA (PMID 26378955)
- [Succimer binds to Magnetite Nanoparticles] which results in decreased expression of CHUK mRNA (PMID 21641980)
- [Succimer co-treated with Magnetite Nanoparticles] results in decreased expression of CHUK mRNA (PMID 26378955)
- [Succimer binds to Magnetite Nanoparticles] which results in increased expression of CLDN12 mRNA (PMID 21641980)
- [Succimer binds to Magnetite Nanoparticles] which results in increased expression of CLEC10A mRNA (PMID 21641980)
- [Succimer binds to Magnetite Nanoparticles] which results in increased expression of CLEC2D mRNA (PMID 21641980)
- [Succimer binds to Magnetite Nanoparticles] which results in decreased expression of CLEC4A3 mRNA (PMID 21641980)
- [Succimer binds to Magnetite Nanoparticles] which results in increased expression of CLEC4E mRNA (PMID 21641980)
- [Succimer binds to Magnetite Nanoparticles] which results in increased expression of CLEC4N mRNA (PMID 21641980)
- [Succimer binds to Magnetite Nanoparticles] which results in decreased expression of CLK1 mRNA (PMID 21641980)
- [Succimer binds to Magnetite Nanoparticles] which results in increased expression of CLMN mRNA (PMID 21641980)
- [Succimer binds to Magnetite Nanoparticles] which results in decreased expression of CLPX mRNA (PMID 21641980)
- [Succimer co-treated with Magnetite Nanoparticles] results in decreased expression of CLPX mRNA (PMID 26378955)
- [Succimer binds to Magnetite Nanoparticles] which results in decreased expression of CLSPN mRNA (PMID 21641980)
- [Succimer binds to Magnetite Nanoparticles] which results in decreased expression of CLTA mRNA (PMID 21641980)
- [Succimer binds to Magnetite Nanoparticles] which results in decreased expression of CLTC mRNA (PMID 21641980)
- [Succimer binds to Magnetite Nanoparticles] which results in increased expression of CLU mRNA (PMID 21641980)
- [Succimer binds to Magnetite Nanoparticles] which results in increased expression of CMPK2 mRNA (PMID 21641980)
- [Succimer binds to Magnetite Nanoparticles] which results in decreased expression of CNNM3 mRNA (PMID 21641980)
- [Succimer binds to Magnetite Nanoparticles] which results in decreased expression of CNOT4 mRNA (PMID 21641980)
- [Succimer co-treated with Magnetite Nanoparticles] results in decreased expression of CNOT4 mRNA (PMID 26378955)
- [Succimer binds to Magnetite Nanoparticles] which results in increased expression of COL14A1 mRNA (PMID 21641980)
- [Succimer co-treated with Magnetite Nanoparticles] results in increased expression of COL3A1 mRNA (PMID 26378955)
- [Succimer binds to Magnetite Nanoparticles] which results in increased expression of COL7A1 mRNA (PMID 21641980)
- [Succimer binds to Magnetite Nanoparticles] which results in increased expression of COL8A1 mRNA (PMID 21641980)
- [Succimer co-treated with Magnetite Nanoparticles] results in decreased expression of COLEC12 mRNA (PMID 26378955)
- [Succimer co-treated with Magnetite Nanoparticles] results in increased expression of CP mRNA (PMID 26378955)
- [Succimer binds to Magnetite Nanoparticles] which results in decreased expression of CPAP mRNA (PMID 21641980)
- [Succimer binds to Magnetite Nanoparticles] which results in increased expression of CPD mRNA (PMID 21641980)
